Proposed pathway for sulfide oxidation in the cable bacterium Electronema aureum GS
Distribution of a novel DsrEFH sulfur transferase suggests widespread sulfur oxidation capacity in sulfate reducers. Lea Emilie Plum-Jensen, et al. ISME J. 2026 Jan;20(1). PMC13293266, F7

Proposed pathway for sulfide oxidation in the cable bacterium Electronema aureum GS. Sulfide (HS−) is oxidized by a type III sulfide:quinone oxidoreductase (SQR; locus tag LDFHOB_09195). The active site of this monotopic membrane protein is thought to be oriented towards the periplasm and electrons are transferred to the quinone pool. Polysulfides (−S–(Sn)–SH) are formed and are likely substrates for sulfane sulfur translocation across the membrane via the YeeE-like transporter (LDFHOB_04565). In the cytoplasm, sulfane sulfur is accepted by TusA (LDFHOB 04575) and subsequently transferred via DsrEFH type II (LDFHOB_04580–04590) to DsrC (LDFHOB_03635). Formation of a DsrC trisulfide and quinone reduction is catalyzed by the membrane-bound DsrMKJ complex (LDFHOB_13320–13 330/LDFHOB_01150/01145). Reductive-type DsrAB (LDFHOB_06755/ 06760) oxidizes the central sulfur in the DsrC-trisulfide to sulfite, which is further oxidized to the sulfonate state in APS by AprAB (LDFHOB_02330/02325). The released electrons are transferred to the quinone pool by the membrane-bound QmoABC complex (LDFHOB_02335–02345). Finally, sulfate adenylyltransferase, Sat (LDFHOB_10140) catalyzes formation of ATP and sulfate, which is exported by SulP (LDFHOB_01330/03320)

Possible Homo sapiens genes, matched automatically to the figure's text: SQOR, ABCB6, ATP8A2, PIGP, SAT1, PPA1, NPY4R, NPY4R2, KLK3, SH2B2, APRT, MFAP1
